Organisms with evidence: Arabidopsis thaliana, Oryza sativa, Oryza sativa
Source: PlantCyc 17.0

Reactions in order:
1. GDP-α-D-mannose => GDP-β-L-galactose (EC 5.1.3.18)
   enzyme: GDP-L-gulose-3"-epimerase [Arabidopsis thaliana], encoded by AT5G28840; evidence: PMID 11752432, 12954627, 16366586. Note: GDP-D-mannose-3",5"-epimerase has been purified from Arabidopsis cell culture. The GDP-D-mannose 3",5"-epimerase isolated from Arabidopsis thaliana is a homodimeric enzyme which catalyzes the reversible epimerization of GDP-D-mannose to GDP-L-galactose, a step preceding the committed step of ascorbate biosynthesis. The gene encoding this protein has been isolated and heterologously expressed in E. coli. The recombinant protein interacts with the bacterial Hsp70 chaperone, DnaK. This result corroborates the earlier observation that the native protein purified from Arabidopsis cell suspensions co-purifies with a 70 kDa chaperone (encoded by gene AT3G09440). It has been suggested that this protein interaction with the chaperone might be a requirement for full activity. In depth study of the reaction catalyzed by the enzyme showed that at least two distinct epimerization products were obtained: GDP-L-galactose and GDP-L-gulose. Using the purified recombinant enzyme the ratio of GDP-D-mannose:GDP-L-galactose:GDP-L-gulose was 1:0.4:0.2 at equilibrium. This ratio became 1:0.4:1.1 when the crude recombinant enzyme was used. The protein has recently been crystallized.
   enzyme: GDP-L-gulose-3''-epimerase [Oryza sativa], encoded by GME; evidence: PMID 16413588. Note: The rice gene GME encodes a polypeptide containing NAD-binding motifs of genes from the epimerase/dehydratase family: GxxGxxG and YxxxK. The gene was expressed in E. coli and demonstrated to encode for a protein with GDP-D-mannose 3",5"-epimerase activity. The purified protein catalyzes the conversion of GDP-D-mannose into two distinct products: GDP-L-gulose and GDP-L-galactose. The equilibrium ratios of GDP-D-mannose, GDP-L-galactose and GDP-L-gulose are approximately 75%, 25% and 5%, respectively. This enzyme is assumed to be involved in ascorbate biosynthesis although genetic evidence remains to be obtained to confirm the assertion. The maximum activity of the enzyme was observed at pH 7.5-8.0 in the absence of NAD+. The optimal pH shifted to 8.0-8.5 when NAD+ was present. Similarly, the optimal temperature shifted from 20ºC to 25ºC in the absence and presence of NAD+, respectively.

Genes (2): AT5G28840, GME

The pathway described above is: GDP-L-galactose biosynthesis

Identifier: PWY-5115
Pathway class: GDP-sugar Biosynthesis
Expected taxonomic range: Embryophyta
References: PMID 16413588, 12954627, 11752432, 16366586

Summary:
General Information: GDP-L-galactose is a nucleotide-sugar that is used as biosynthetic precursor of L-galactosyl residues in polysaccharides and oligosaccharides in plants [PMID 15134748, 14991405]. The L-galactosyl residues of cell wall polysaccharides, as well as those of glycoproteins only represent relatively minor components of those compounds, which helps explain the relative scarcity of information available concerning their biosynthesis. Importantly, GDP-L-galactose is also used in L-ascorbate biosynthesis I (plants, L-galactose pathway) in plants. Enzymatic steps: The key enzyme for the conversion of GDP-D-mannose to GDP-L-galactose is the bifunctional GDP-D-mannose 3",5"-epimerase (GME) which catalyzes the reversible, dual epimerization of GDP-D-mannose into both GDP-L-galactose and GDP-L-gulose [PMID 12954627, 16413588].
